# centrosomal protein CEP89
KEGG ortholog K16543
Symbol: CEP89

## Functional classification
- KEGG Orthology (KO) > Brite Hierarchies > Protein families: genetic information processing > Chromosome and associated proteins
- KEGG Orthology (KO) > Brite Hierarchies > Protein families: signaling and cellular processes > Cilium and associated proteins
- Chromosome and associated proteins > Eukaryotic type > Centrosome formation proteins > Pericentriolar materials (PCM) > Other PCM proteins
- Cilium and associated proteins > Primary cilia and associated proteins > Other primary cilia associated proteins

## Genes in model organisms
- Homo sapiens (human): CEP89
- Mus musculus (house mouse): Cep89
- Danio rerio (zebrafish): cep89

## References
- van Bon BW et al. CEP89 is required for mitochondrial metabolism and neuronal function in man and fly. Hum Mol Genet 22:3138-51 (2013) doi:10.1093/hmg/ddt170
